PLCG1 (1-phosphatidylinositol 4,5-bisphosphate phosphodiesterase gamma-1, PLCG1, UniProt P19174)

Organism: Homo sapiens
EC: 3.1.4.11

Reactions it takes part in:
Lysophosphatidic acid receptor 4 => Lysophosphatidic acid receptor 4 + PLCG1

Function:
Mediates the production of the second messenger molecules diacylglycerol (DAG) and inositol 1,4,5-trisphosphate (IP3). Plays an important role in the regulation of intracellular signaling cascades. Becomes activated in response to ligand-mediated activation of receptor-type tyrosine kinases, such as PDGFRA, PDGFRB, FGFR1, FGFR2, FGFR3 and FGFR4. Plays a role in actin reorganization and cell migration.